A KEGG ortholog group

[Functional classification]
KEGG Orthology (KO) > Brite Hierarchies > Protein families: signaling and cellular processes > Domain-containing proteins not elsewhere classified
Domain-containing proteins not elsewhere classified > PDZ domain-containing proteins > Other PDZ domain-containing proteins

This ortholog is gamma-syntrophin.
KEGG ortholog K24065
Symbol: SNTG

[Genes in model organisms]
Homo sapiens (human): SNTG1, SNTG2
Mus musculus (house mouse): Sntg2, Sntg1
Drosophila melanogaster (fruit fly): Syn2
Caenorhabditis elegans (nematode): stn-2
Rattus norvegicus (rat): Sntg2, Sntg1
Danio rerio (zebrafish): sntg1, sntg2

[References]
Piluso G et al. Gamma1- and gamma2-syntrophins, two novel dystrophin-binding proteins localized in neuronal cells. J Biol Chem 275:15851-60 (2000) PMID:10747910
